RHEA:27758: glycine cleavage system

Enzyme classification: EC 1.4.1.27, glycine cleavage system
Equation: (6S)-5,6,7,8-tetrahydrofolate + glycine + NAD(+) = (6R)-5,10-methylene-5,6,7,8-tetrahydrofolate + NH4(+) + CO2 + NADH
Left side:
- (6S)-5,6,7,8-tetrahydrofolate [(6S)-5,6,7,8-tetrahydrofolate(2−)]: CHEBI:57453; formula C19H21N7O6, charge -2; SMILES Nc1nc2c(c(=O)[nH]1)N[C@@H](CNc1ccc(C(=O)N[C@@H](CCC(=O)[O-])C(=O)[O-])cc1)CN2
- glycine [glycine zwitterion]: CHEBI:57305; formula C2H5NO2, charge 0; SMILES [NH3+]CC(=O)[O-]
- NAD(+) [NAD(1−)]: CHEBI:57540; formula C21H26N7O14P2, charge -1; SMILES NC(=O)c1ccc[n+]([C@@H]2O[C@H](COP(=O)([O-])OP(=O)([O-])OC[C@H]3O[C@@H](n4cnc5c(N)ncnc54)[C@H](O)[C@@H]3O)[C@@H](O)[C@H]2O)c1
Right side:
- (6R)-5,10-methylene-5,6,7,8-tetrahydrofolate [(6R)-5,10-methylenetetrahydrofolate(2−)]: CHEBI:15636; formula C20H21N7O6, charge -2; SMILES Nc1nc2c(c(=O)[nH]1)N1CN(c3ccc(C(=O)N[C@@H](CCC(=O)[O-])C(=O)[O-])cc3)C[C@H]1CN2
- NH4(+) [ammonium]: CHEBI:28938; formula H4N, charge 1; SMILES [NH4+]
- CO2 [carbon dioxide]: CHEBI:16526; formula CO2, charge 0; SMILES O=C=O
- NADH [NADH(2−)]: CHEBI:57945; formula C21H27N7O14P2, charge -2; SMILES NC(=O)C1=CN([C@@H]2O[C@H](COP(=O)([O-])OP(=O)([O-])OC[C@H]3O[C@@H](n4cnc5c(N)ncnc54)[C@H](O)[C@@H]3O)[C@@H](O)[C@H]2O)C=CC1
Reaction SMILES (left to right): NC1=NC2=C(N[C@@H](CNC3=CC=C(C(=O)N[C@@H](CCC(=O)[O-])C(=O)[O-])C=C3)CN2)C(=O)N1.[NH3+]CC(=O)[O-].NC(=O)C1=CC=C[N+]([C@@H]2O[C@H](COP(=O)([O-])OP(=O)([O-])OC[C@H]3O[C@@H](N4C=NC5=C4N=CN=C5N)[C@H](O)[C@@H]3O)[C@@H](O)[C@H]2O)=C1>>[H][C@]12CNC3=C(C(=O)NC(N)=N3)N1CN(C1=CC=C(C(=O)N[C@@H](CCC(=O)[O-])C(=O)[O-])C=C1)C2.[H][N+]([H])([H])[H].O=C=O.NC(=O)C1=CN([C@@H]2O[C@H](COP(=O)([O-])OP(=O)([O-])OC[C@H]3O[C@@H](N4C=NC5=C4N=CN=C5N)[C@H](O)[C@@H]3O)[C@@H](O)[C@H]2O)C=CC1
Status: approved, chemically balanced.
Cross-references: EcoCyc GCVMULTI-RXN; MetaCyc GCVMULTI-RXN; KEGG R01221

Literature: PMID:4460882, PMID:8375392, PMID:6469978, PMID:7053363, PMID:7440563
